L-valine biosynthesis in Helicobacter hepaticus (strain ATCC 51449 / 3B1)

Class: Amino-acid biosynthesis

Sub-pathway: L-valine from pyruvate
Step 2 of 4: Ketol-acid reductoisomerase (NADP(+)), gene ilvC (HH_1204), UniProt Q7VGW6, EC 1.1.1.86
  (2R)-2,3-dihydroxy-3-methylbutanoate + NADP(+) = (2S)-2-acetolactate + NADPH + H(+) [RHEA:22068]
  (2R,3R)-2,3-dihydroxy-3-methylpentanoate + NADP(+) = (S)-2-ethyl-2-hydroxy-3-oxobutanoate + NADPH + H(+) [RHEA:13493]
  Cofactors: Mg(2+)
  Evidence for the pathway: by sequence model
Step 3 of 4: Dihydroxy-acid dehydratase, gene ilvD (HH_0850), UniProt Q7VHW3, EC 4.2.1.9
  (2R)-2,3-dihydroxy-3-methylbutanoate => 3-methyl-2-oxobutanoate + H2O [RHEA:24809]
  (2R,3R)-2,3-dihydroxy-3-methylpentanoate => (S)-3-methyl-2-oxopentanoate + H2O [RHEA:27694]
  Cofactors: [2Fe-2S] cluster, Mg(2+)
  Function: Functions in the biosynthesis of branched-chain amino acids. Catalyzes the dehydration of (2R,3R)-2,3-dihydroxy-3-methylpentanoate (2,3-dihydroxy-3-methylvalerate) into 2-oxo-3-methylpentanoate (2-oxo-3-methylvalerate) and of (2R)-2,3-dihydroxy-3-methylbutanoate (2,3-dihydroxyisovalerate) into 2-oxo-3-methylbutanoate (2-oxoisovalerate), the penultimate precursor to L-isoleucine and L-valine, respectively.
  Evidence for the pathway: by sequence model
